Caption: The stroke management protocol by the Brain-Heart team. The diagnostic pathway for embolic stroke was presented to the relevant medical departments. Medical practice, from emergency admission to aortic angioscopy (areas filled in red), was performed on the same day. Neurologists, neurosurgeons, cardiologists and pathologists were responsible for their respective diagnostic evaluations and therapeutic interventions, while the Brain-Heart team conducted the final diagnosis
Paper: Clarification of embolic source in ischaemic stroke by non-obstructive general angioscopy. Mikio Shiba, et al. Open Heart. 2025;12(2). PMC12496066, F2
Pathway figure: Clarification of embolic source in ischaemic stroke by non-obstructive general angioscopy
